A drug

Properties:
* Formula: C15H23N3O3S
* Exact mass: 325.1460
* Mol weight: 325.43

Efficacy:
* Antibacterial, Cell wall biosynthesis inhibitor

Targets:
* penicillin binding protein

Pathways of the targets:
* Peptidoglycan biosynthesis (ko00550)

Interactions:
* Drug interaction

Class:
* Antibacterial
* DG01710  beta-Lactam antibiotic
* DG01713  Penicillin skeleton group
* DG01480  Penicillin
* DG01780  Extended spectrum penicillin

Name of this drug: Amdinocillin (USAN)
KEGG drug D02888
Also called: Mecillinam (INN); Coactin (TN)

Classification:
* Anatomical Therapeutic Chemical (ATC) classification > J ANTIINFECTIVES FOR SYSTEMIC USE > J01 ANTIBACTERIALS FOR SYSTEMIC USE > J01C BETA-LACTAM ANTIBACTERIALS, PENICILLINS > J01CA Penicillins with extended spectrum > J01CA11 Mecillinam
* Drug groups > Antibacterial > DG01710  beta-Lactam antibiotic > DG01713  Penicillin skeleton group > DG01480  Penicillin
* Drug groups > Antibacterial > DG01780  Extended spectrum penicillin
* Antimicrobials > Antibacterials > Cell wall biosynthesis inhibitor, beta-lactam > Extended spectrum penicillin
* Antimicrobials abbreviations > Antibacterials > Cell wall biosynthesis inhibitor, beta-lactam > Extended spectrum penicillin
* Prodrugs [br08324.html]

Comment:
* Same as: C21545
* ATC code: J01CA11

Cross-references:
* CAS: 32887-01-7
* PubChem: 17397045
* LigandBox: D02888
* NIKKAJI: J19.342I
